Drug: Diclofenac calcium
KEGG drug D07819
Also called: Voltaren Actingo Extra (TN)

Properties:
- Formula: C28H20CaCl4N2O4
- Exact mass: 627.9803
- Mol weight: 630.35

Efficacy:
- Analgesic, Anti-inflammatory, Antipyretic, COX inhibitor

Targets:
- PTGS1 (COX1)
- PTGS2 (COX2)

Pathways of the targets:
- Arachidonic acid metabolism (hsa00590)

Metabolism:
- Enzyme: CYP2C9

Interactions:
- Transporter inhibition: SLC22A8

Class:
- Anti-inflammatory
- DG01504  Nonsteroidal anti-inflammatory drug (NSAID)
- DG01906  Anti-inflammatory drug, acetic acid derivatives
- DG01898  Anti-inflammatory drug, phenylacetic acid derivative
- Metabolizing enzyme substrate
- DG01642  CYP2C9 substrate
- Transporter inhibitor
- DG02866  SLC22A8 inhibitor

Classification:
- Anatomical Therapeutic Chemical (ATC) classification > D DERMATOLOGICALS > D11 OTHER DERMATOLOGICAL PREPARATIONS > D11A OTHER DERMATOLOGICAL PREPARATIONS > D11AX Other dermatologicals > D11AX18 Diclofenac
- Anatomical Therapeutic Chemical (ATC) classification > M MUSCULO-SKELETAL SYSTEM > M01 ANTIINFLAMMATORY AND ANTIRHEUMATIC PRODUCTS > M01A ANTIINFLAMMATORY AND ANTIRHEUMATIC PRODUCTS, NON-STEROIDS > M01AB Acetic acid derivatives and related substances > M01AB05 Diclofenac
- Anatomical Therapeutic Chemical (ATC) classification > M MUSCULO-SKELETAL SYSTEM > M02 TOPICAL PRODUCTS FOR JOINT AND MUSCULAR PAIN > M02A TOPICAL PRODUCTS FOR JOINT AND MUSCULAR PAIN > M02AA Antiinflammatory preparations, non-steroids for topical use > M02AA15 Diclofenac
- Anatomical Therapeutic Chemical (ATC) classification > S SENSORY ORGANS > S01 OPHTHALMOLOGICALS > S01B ANTIINFLAMMATORY AGENTS > S01BC Antiinflammatory agents, non-steroids > S01BC03 Diclofenac
- Drug groups > Anti-inflammatory > DG01504  Nonsteroidal anti-inflammatory drug (NSAID) > DG01906  Anti-inflammatory drug, acetic acid derivatives > DG01898  Anti-inflammatory drug, phenylacetic acid derivative > DG00441  Diclofenac
- Drug groups > Metabolizing enzyme substrate > DG01642  CYP2C9 substrate > DG00441  Diclofenac
- Drug groups > Transporter inhibitor > DG02866  SLC22A8 inhibitor > DG00441  Diclofenac
- Target-based classification of drugs > Enzymes > Oxidoreductases (EC1) > Prostaglandin synthase > PTGS1 (COX1)
- Target-based classification of drugs > Enzymes > Oxidoreductases (EC1) > Prostaglandin synthase > PTGS2 (COX2)
- Drug metabolizing enzymes and transporters [br08309.html] > Drug metabolizing enzymes
- Drug metabolizing enzymes and transporters [br08309.html] > Drug transporters

Comment:
- ATC code: D11AX18 M01AB05 M02AA15 S01BC03
- Chemical structure group: DG00441
- Product (DG00441): D00903<US> D00904<JP/US> D07818<US>

Cross-references:
- CAS: 88170-10-9
- PubChem: 96024516
